Caption: Metabolic pathway for the synthesis of Ch2′G, flavonols (kaempferol glycosides) and anthocyanin.
Paper: Carnation I locus contains two chalcone isomerase genes involved in orange flower coloration. Taira Miyahara, et al. Breed Sci. 2018 Sep;68(4):481-487. PMC6198906, F1
Pathway figure: Metabolic pathway for the synthesis of Ch2′G, flavonols (kaempferol glycosides) and anthocyanin
